USP53 (ubiquitin specific peptidase 53)
Signalling relations curated in SPIKE. Organism: Homo sapiens.

- Interacts with: GRB2 (Y2H) [PMID 20936779]; TRAF2 (IP) [PMID 16189514, 16713569]